N(4)-(alpha-D-Glc-(1->3)-alpha-D-Man-(1->2)-alpha-D-Man-(1->2)-alpha-D-Man-(1->3)-[alpha-D-Man-(1->2)-alpha-D-Man-(1->3)-[alpha-D-Man-(1->2)-alpha-D-Man-(1->6)]-alpha-D-Man-(1->6)]-beta-D-Man-(1->4)-beta-D-GlcNAc-(1->4)-alpha-D-GlcNAc)-L-asparaginyl-[protein] (cpd42667) in ModelSEED biochemistry

Formed in:
- H2O + N(4)-(alpha-D-Glc-(1->3)-alpha-D-Glc-(1->3)-alpha-D-Man-(1->2)-alpha-D-Man-(1->2)-alpha-D-Man-(1->3)-[alpha-D-Man-(1->2)-alpha-D-Man-(1->3)-[alpha-D-Man-(1->2)-alpha-D-Man-(1->6)]-alpha-D-Man-(1->6)]-beta-D-Man-(1->4)-beta-D-GlcNAc-(1->4)-alpha-D-GlcNAc)-L-asparaginyl-[protein] <=> beta-D-Glucose + N(4)-(alpha-D-Glc-(1->3)-alpha-D-Man-(1->2)-alpha-D-Man-(1->2)-alpha-D-Man-(1->3)-[alpha-D-Man-(1->2)-alpha-D-Man-(1->3)-[alpha-D-Man-(1->2)-alpha-D-Man-(1->6)]-alpha-D-Man-(1->6)]-beta-D-Man-(1->4)-beta-D-GlcNAc-(1->4)-alpha-D-GlcNAc)-L-asparaginyl-[protein] (rxn54004)
- UDP-glucose + N(4)-(alpha-D-Man-(1->2)-alpha-D-Man-(1->2)-alpha-D-Man-(1->3)-[alpha-D-Man-(1->2)-alpha-D-Man-(1->3)-[alpha-D-Man-(1->2)-alpha-D-Man-(1->6)]-alpha-D-Man-(1->6)]-beta-D-Man-(1->4)-beta-D-GlcNAc-(1->4)-alpha-D-GlcNAc)-L-asparaginyl-[protein] (N-glucan mannose isomer 9A1,2,3B1,2,3) <=> UDP + H+ + N(4)-(alpha-D-Glc-(1->3)-alpha-D-Man-(1->2)-alpha-D-Man-(1->2)-alpha-D-Man-(1->3)-[alpha-D-Man-(1->2)-alpha-D-Man-(1->3)-[alpha-D-Man-(1->2)-alpha-D-Man-(1->6)]-alpha-D-Man-(1->6)]-beta-D-Man-(1->4)-beta-D-GlcNAc-(1->4)-alpha-D-GlcNAc)-L-asparaginyl-[protein] (rxn55024)
Consumed in:
- H2O + N(4)-(alpha-D-Glc-(1->3)-alpha-D-Man-(1->2)-alpha-D-Man-(1->2)-alpha-D-Man-(1->3)-[alpha-D-Man-(1->2)-alpha-D-Man-(1->3)-[alpha-D-Man-(1->2)-alpha-D-Man-(1->6)]-alpha-D-Man-(1->6)]-beta-D-Man-(1->4)-beta-D-GlcNAc-(1->4)-alpha-D-GlcNAc)-L-asparaginyl-[protein] <=> beta-D-Glucose + N(4)-(alpha-D-Man-(1->2)-alpha-D-Man-(1->2)-alpha-D-Man-(1->3)-[alpha-D-Man-(1->2)-alpha-D-Man-(1->3)-[alpha-D-Man-(1->2)-alpha-D-Man-(1->6)]-alpha-D-Man-(1->6)]-beta-D-Man-(1->4)-beta-D-GlcNAc-(1->4)-alpha-D-GlcNAc)-L-asparaginyl-[protein] (N-glucan mannose isomer 9A1,2,3B1,2,3) (rxn54005)